cathinone
Mus musculus, Comparative Toxicogenomics Database, MeSH C023665

Cathinone analog results in decreased expression of mRNA:
- Slc6a3 (PMID 28173643)

Effects on cell and tissue processes:
- cathinone analog results in increased conditioned place preference (PMID 28173643)
